Fpt1p chromatin-associated negative regulator of RNA polymerase III assembly
GO-CAM causal activity model. Organism: Saccharomyces cerevisiae S288C.
Gene products: FPT1

Activities:
1. tDNA binding, enabled by FPT1 [direct assay: PMID 37995691]
   occurs in: nucleus [PMID 14562095]
   part of: cellular response to nutrient levels [PMID 37995691]